Reaction: LpxD (MNXM1137567) + (3R)-3-Hydroxytetradecanoyl-[acyl-carrier protein] (MNXM1137651) = Enzyme-ligand complex (MNXM162296)
Not balanced or not checked.
Compounds:
- LpxD (MNXM1137567; sabiorkM:32411)
- (3R)-3-Hydroxytetradecanoyl-[acyl-carrier protein] (MNXM1137651; sabiorkM:7495)
- Enzyme-ligand complex (MNXM162296; sabiorkM:29030)

The same reaction in each source database:
- SABIO-RK: (3R)-3-Hydroxytetradecanoyl-[acyl-carrier protein] + LpxD = Enzyme-ligand complex

Names: UDP-3-O-(3-hydroxymyristoyl)glucosamine N-acyltransferase
EC numbers: 2.3.1.191 (UDP-3-O-(3-hydroxymyristoyl)glucosamine N-acyltransferase)
Source identifiers: SABIO-RK 15933
MetaNetX MNXR195293
